Organism: Photobacterium profundum (strain SS9)

Sub-pathway: CMP-3-deoxy-D-manno-octulosonate from 3-deoxy-D-manno-octulosonate and CTP
Step 1 of 1: 3-deoxy-manno-octulosonate cytidylyltransferase, gene kdsB (PBPRA2382), UniProt Q6LPK9, EC 2.7.7.38
  3-deoxy-alpha-D-manno-oct-2-ulosonate + CTP = CMP-3-deoxy-beta-D-manno-octulosonate + diphosphate [RHEA:23448]
  Location: Cytoplasm
  Function: Activates KDO (a required 8-carbon sugar) for incorporation into bacterial lipopolysaccharide in Gram-negative bacteria.
  Evidence for the pathway: by sequence model

Pathway: CMP-3-deoxy-D-manno-octulosonate biosynthesis (nucleotide-sugar biosynthesis) in Photobacterium profundum (strain SS9).
